Pathway figure: Surfactant metabolism
Paper: Alveolar Development and Disease. Jeffrey A. Whitsett, et al. Am J Respir Cell Mol Biol. 2015 Jul;53(1):1-7. PMC4566117, F4
Candidate Homo sapiens genes, from OCR of the figure and alias matching: ABCA3, SFTPB, NKX2-1, SFTPC, FOXA2, CEBPA, SLC34A2, PC, AIR

Caption: Surfactant metabolism. NKX2–1 (TTF-1) is a transcription factor critical for differentiation of type II epithelial cells and regulation of expression of Abca3, Slc34a2 (a phosphate transporter), and the surfactant proteins. Newly translated surfactant proteins (SPs) (proSP-B and proSP-C) and lamellar body proteins (ABCA3) traffic from the endoplasmic reticulum (ER) to the Golgi and subsequently to the multivesicular body (MVB); in contrast, SP-A and SP-D are constitutively secreted by the type II epithelial cells (dotted green arrows). Fusion of the MVB with the lamellar body (LB) is accompanied by proteolytic processing of SP-B and SP-C proproteins to their mature peptides. Newly synthesized surfactant phospholipids (DPPC, PG) are likely transported directly from the ER to the LB by lipid transfer proteins. The contents of the LB are secreted into the alveolar space, where they interact with SP-A to form tubular myelin and, ultimately, a phospholipid-rich film (surfactant) at the air–liquid interface. Cyclical expansion and compression of the bioactive film result in incorporation (green arrow) and loss (red arrows) of lipids/proteins from the multilayered surface film. Alveolar surfactant lipids and proteins are cleared through a granulocyte/macrophage colony-stimulating factor–dependent pathway that regulates alveolar macrophage differentiation and function. Surfactant remnants are also taken up by the type II epithelial cell and recycled to the LB via the MVB for resecretion, and a portion is degraded in lysosomes. SP-D plays an important role in regulating alveolar surfactant pool size, likely by enhancing its reuptake by type II epithelial cells; Gpr116 also regulates alveolar surfactant pool size by an unknown mechanism. The MVB integrates surfactant synthesis, secretion, recycling, and degradation pathways in the type II cell. Green arrows indicate biosynthetic pathways; red arrows indicate degradation and recycling pathways. Dotted arrows represent trafficking routes of proteins and lipids.
